MNXR111449: R07866

Reaction: 9,10-EOT (MNXM6141) = 10-OPDA (MNXM9657)
Mass and charge balanced.
Compounds:
- 9,10-EOT (MNXM6141; chebi:80445), C18H28O3, charge 0, SMILES CC/C=C\C/C=C\C=C1/OC1CCCCCCCC(=O)O
- 10-OPDA (MNXM9657; chebi:80446), C18H28O3, charge 0, SMILES CC/C=C\C[C@H]1C=CC(=O)[C@H]1CCCCCCCC(=O)O

The same reaction in each source database:
- KEGG R07866: 9,10-EOT <=> 10-OPDA
- ModelSEED rxn07656 (R07866): 9,10-EOT = 10-OPDA
